Curated chemical-gene interactions, Comparative Toxicogenomics Database
Organism: Homo sapiens

Interactions in context:
- TP53 protein results in increased susceptibility to the compound (PMID 15611505)

Compound: PFL protocol (MeSH C062400)
